prostate cancer
Mus musculus, PhosphoSitePlus disease-associated sites

Proteins with increased modification (2):
- Akt1 (Akt serine/threonine kinase 1): Y176-p increased (murine prostatic intraepithelial neoplasia (mPINs)); PMID 20333297
- Eif4e (eukaryotic translation initiation factor 4E): S209-p increased (hormone refractory human prostate cancer); PMID 20679199
